Reconstitution of Polyketide-Derived Meroterpenoid Biosynthetic Pathway in Aspergillus oryzae
Reconstitution of Polyketide-Derived Meroterpenoid Biosynthetic Pathway in Aspergillus oryzae. Takayoshi Awakawa, et al. J Fungi (Basel). 2021 Jun;7(6):486. PMC8235479, F9

Production of plant meroterpenoids in A. oryzae.
